succinate--CoA ligase (ADP-forming)
Rhea reaction RHEA:17661 (part 1 of 3)

Enzyme classification: EC 6.2.1.5, succinate--CoA ligase (ADP-forming)
Equation: succinate + ATP + CoA = succinyl-CoA + ADP + phosphate
Participants:
- succinate [succinate(2−)]: CHEBI:30031; formula C4H4O4, charge -2; SMILES O=C([O-])CCC(=O)[O-]
- ATP [ATP(4−)]: CHEBI:30616; formula C10H12N5O13P3, charge -4; SMILES Nc1ncnc2c1ncn2[C@@H]1O[C@H](COP(=O)([O-])OP(=O)([O-])OP(=O)([O-])[O-])[C@@H](O)[C@H]1O
- CoA [coenzyme A(4−)]: CHEBI:57287; formula C21H32N7O16P3S, charge -4; SMILES CC(C)(COP(=O)([O-])OP(=O)([O-])OC[C@H]1O[C@@H](n2cnc3c(N)ncnc32)[C@H](O)[C@@H]1OP(=O)([O-])[O-])[C@@H](O)C(=O)NCCC(=O)NCCS
- succinyl-CoA [succinyl-CoA(5−)]: CHEBI:57292; formula C25H35N7O19P3S, charge -5; SMILES CC(C)(COP(=O)([O-])OP(=O)([O-])OC[C@H]1O[C@@H](n2cnc3c(N)ncnc32)[C@H](O)[C@@H]1OP(=O)([O-])[O-])[C@@H](O)C(=O)NCCC(=O)NCCSC(=O)CCC(=O)[O-]
- ADP [ADP(3−)]: CHEBI:456216; formula C10H12N5O10P2, charge -3; SMILES Nc1ncnc2c1ncn2[C@@H]1O[C@H](COP(=O)([O-])OP(=O)([O-])[O-])[C@@H](O)[C@H]1O
- phosphate [hydrogenphosphate]: CHEBI:43474; formula HO4P, charge -2; SMILES O=P([O-])([O-])O
Reaction SMILES (left to right): O=C([O-])CCC(=O)[O-].NC1=NC=NC2=C1N=CN2[C@@H]1O[C@H](COP(=O)([O-])OP(=O)([O-])OP(=O)([O-])[O-])[C@@H](O)[C@H]1O.CC(C)(COP(=O)([O-])OP(=O)([O-])OC[C@H]1O[C@@H](N2C=NC3=C2N=CN=C3N)[C@H](O)[C@@H]1OP(=O)([O-])[O-])[C@@H](O)C(=O)NCCC(=O)NCCS>>CC(C)(COP(=O)([O-])OP(=O)([O-])OC[C@H]1O[C@@H](N2C=NC3=C2N=CN=C3N)[C@H](O)[C@@H]1OP(=O)([O-])[O-])[C@@H](O)C(=O)NCCC(=O)NCCSC(=O)CCC(=O)[O-].NC1=NC=NC2=C1N=CN2[C@@H]1O[C@H](COP(=O)([O-])OP(=O)([O-])[O-])[C@@H](O)[C@H]1O.O=P([O-])([O-])O
Status: approved, chemically balanced.
Gene Ontology function: GO:0004775 succinate-CoA ligase (ADP-forming) activity
Cross-references: Reactome R-HSA-70997.6; KEGG R00405; EcoCyc SUCCCOASYN-RXN; MetaCyc SUCCCOASYN-RXN

Enzymes curated in Swiss-Prot (587 proteins, 536 organisms):
- Blastocystis sp. subtype 1 (strain ATCC 50177 / NandII): SCSb, Succinate--CoA ligase [ADP-forming] subunit beta (B3FHP0; experimental; PMID:18452512); SCSa, Succinate--CoA ligase [ADP-forming] subunit alpha (B3FHT4; experimental; PMID:18452512)
- Columba livia (Rock dove): SUCLG1, Succinate--CoA ligase [ADP/GDP-forming] subunit alpha, mitochondrial (Q9YGD2; experimental; PMID:9765290); SUCLA2, Succinate--CoA ligase [ADP-forming] subunit beta, mitochondrial (Q9YI37; experimental; PMID:9765290)
- Escherichia coli (strain K12): sucC, Succinate--CoA ligase [ADP-forming] subunit beta (P0A836; physiological direction right-to-left; experimental; PMID:10353839, PMID:7040388); sucD, Succinate--CoA ligase [ADP-forming] subunit alpha (P0AGE9; physiological direction right-to-left; experimental; PMID:10353839)
- Homo sapiens (Human): SUCLG1, Succinate--CoA ligase [ADP/GDP-forming] subunit alpha, mitochondrial (P53597; experimental; PMID:34492704, PMID:40108300); SUCLA2, Succinate--CoA ligase [ADP-forming] subunit beta, mitochondrial (Q9P2R7; experimental; PMID:15877282, PMID:34492704, PMID:40108300)
- Pseudomonas aeruginosa (strain ATCC 15692 / DSM 22644 / CIP 104116 / JCM 14847 / LMG 12228 / 1C / PRS 101 / PAO1): sucC, Succinate--CoA ligase [ADP-forming] subunit beta (P53593; physiological direction right-to-left; experimental; PMID:10671455); sucD, Succinate--CoA ligase [ADP-forming] subunit alpha (Q51567; physiological direction right-to-left; experimental; PMID:10671455)
- Saccharomyces cerevisiae (strain ATCC 204508 / S288c) (Baker's yeast): LSC2, Succinate--CoA ligase [ADP-forming] subunit beta, mitochondrial (P53312; experimental; PMID:9874242); LSC1, Succinate--CoA ligase [ADP-forming] subunit alpha, mitochondrial (P53598; experimental; PMID:9874242)
- Solanum lycopersicum (Tomato) (Lycopersicon esculentum): Succinate--CoA ligase [ADP-forming] subunit alpha-2, mitochondrial (Q6DQL1; experimental; PMID:16270230); Succinate--CoA ligase [ADP-forming] subunit beta, mitochondrial (Q84LB6; experimental; PMID:16270230); SCOA, Succinate--CoA ligase [ADP-forming] subunit alpha-1, mitochondrial (Q8GTQ9; experimental; PMID:16270230)
- Thermococcus kodakarensis (strain ATCC BAA-918 / JCM 12380 / KOD1) (Pyrococcus kodakaraensis (strain KOD1)): TK1880, Succinate--CoA ligase [ADP-forming] subunit alpha (Q5JEN7; experimental; PMID:17640871); TK0943, Acyl-CoA synthetase [ADP-forming] subunit beta (Q5JIA9; experimental; PMID:17640871)
- Thermus thermophilus: sucD, Succinate--CoA ligase [GDP-forming] subunit alpha (P09143; physiological direction right-to-left; experimental; PMID:22751660); sucC, Succinate--CoA ligase [GDP-forming] subunit beta (P25126; physiological direction right-to-left; experimental; PMID:22751660)
- Acidiphilium cryptum (strain JF-5): sucC, Succinate--CoA ligase [ADP-forming] subunit beta (A5FYZ9; physiological direction right-to-left; by sequence model)
- Acidithiobacillus ferrooxidans (strain ATCC 23270 / DSM 14882 / CIP 104768 / NCIMB 8455) (Ferrobacillus ferrooxidans (strain ATCC 23270)): sucC, Succinate--CoA ligase [ADP-forming] subunit beta (B7J4G8; physiological direction right-to-left; by sequence model)
- Acidithiobacillus ferrooxidans (strain ATCC 53993 / BNL-5-31) (Leptospirillum ferrooxidans (ATCC 53993)): sucC, Succinate--CoA ligase [ADP-forming] subunit beta (B5EMG2; physiological direction right-to-left; by sequence model)
- Acidobacterium capsulatum (strain ATCC 51196 / DSM 11244 / BCRC 80197 / JCM 7670 / NBRC 15755 / NCIMB 13165 / 161): sucC, Succinate--CoA ligase [ADP-forming] subunit beta (C1F2F2; physiological direction right-to-left; by sequence model)
- Acidothermus cellulolyticus (strain ATCC 43068 / DSM 8971 / 11B): sucC, Succinate--CoA ligase [ADP-forming] subunit beta (A0LRU4; physiological direction right-to-left; by sequence model)
- Acidovorax ebreus (strain TPSY) (Diaphorobacter sp. (strain TPSY)): sucC, Succinate--CoA ligase [ADP-forming] subunit beta (B9MHW0; physiological direction right-to-left; by sequence model)
- Acidovorax sp. (strain JS42): sucC, Succinate--CoA ligase [ADP-forming] subunit beta (A1WD26; physiological direction right-to-left; by sequence model)
- Acinetobacter baumannii (strain AB0057): sucC, Succinate--CoA ligase [ADP-forming] subunit beta (B7I6T2; physiological direction right-to-left; by sequence model)
- Acinetobacter baumannii (strain AB307-0294): sucC, Succinate--CoA ligase [ADP-forming] subunit beta (B7GXK7; physiological direction right-to-left; by sequence model)
- Acinetobacter baumannii (strain ACICU): sucC, Succinate--CoA ligase [ADP-forming] subunit beta (B2HXG0; physiological direction right-to-left; by sequence model)
- Acinetobacter baumannii (strain ATCC 17978 / DSM 105126 / CIP 53.77 / LMG 1025 / NCDC KC755 / 5377): sucC, Succinate--CoA ligase [ADP-forming] subunit beta (A3M887; physiological direction right-to-left; by sequence model)
- Acinetobacter baumannii (strain AYE): sucC, Succinate--CoA ligase [ADP-forming] subunit beta (B0VEF2; physiological direction right-to-left; by sequence model)
- Acinetobacter baumannii (strain SDF): sucC, Succinate--CoA ligase [ADP-forming] subunit beta (B0VSL0; physiological direction right-to-left; by sequence model)
- Acinetobacter baylyi (strain ATCC 33305 / BD413 / ADP1): sucC, Succinate--CoA ligase [ADP-forming] subunit beta (Q6F8L4; physiological direction right-to-left; by sequence model)
- Actinobacillus pleuropneumoniae serotype 3 (strain JL03): sucC, Succinate--CoA ligase [ADP-forming] subunit beta (B0BTV5; physiological direction right-to-left; by sequence model)
- Actinobacillus pleuropneumoniae serotype 5b (strain L20): sucC, Succinate--CoA ligase [ADP-forming] subunit beta (A3MZH0; physiological direction right-to-left; by sequence model)
- Actinobacillus pleuropneumoniae serotype 7 (strain AP76): sucC, Succinate--CoA ligase [ADP-forming] subunit beta (B3GX29; physiological direction right-to-left; by sequence model)
- Actinobacillus succinogenes (strain ATCC 55618 / DSM 22257 / CCUG 43843 / 130Z): sucC, Succinate--CoA ligase [ADP-forming] subunit beta (A6VPM2; physiological direction right-to-left; by sequence model)
- Aeromonas hydrophila subsp. hydrophila (strain ATCC 7966 / DSM 30187 / BCRC 13018 / CCUG 14551 / JCM 1027 / KCTC 2358 / NCIMB 9240 / NCTC 8049): sucC, Succinate--CoA ligase [ADP-forming] subunit beta (A0KJK9; physiological direction right-to-left; by sequence model)
- Aeromonas salmonicida (strain A449): sucC, Succinate--CoA ligase [ADP-forming] subunit beta (A4SND2; physiological direction right-to-left; by sequence model)
- Afipia carboxidovorans (strain ATCC 49405 / DSM 1227 / KCTC 32145 / OM5) (Oligotropha carboxidovorans): sucC, Succinate--CoA ligase [ADP-forming] subunit beta (B6JE33; physiological direction right-to-left; by sequence model)
- Agrobacterium fabrum (strain C58 / ATCC 33970) (Agrobacterium tumefaciens (strain C58)): sucC, Succinate--CoA ligase [ADP-forming] subunit beta (Q8UC60; physiological direction right-to-left; by sequence model)
- Akkermansia muciniphila (strain ATCC BAA-835 / DSM 22959 / JCM 33894 / BCRC 81048 / CCUG 64013 / CIP 107961 / Muc): sucC, Succinate--CoA ligase [ADP-forming] subunit beta (B2UMH5; physiological direction right-to-left; by sequence model)
- Albidiferax ferrireducens (strain ATCC BAA-621 / DSM 15236 / T118) (Rhodoferax ferrireducens): sucC, Succinate--CoA ligase [ADP-forming] subunit beta (Q21RF9; physiological direction right-to-left; by sequence model)
- Alcanivorax borkumensis (strain ATCC 700651 / DSM 11573 / NCIMB 13689 / SK2): sucC, Succinate--CoA ligase [ADP-forming] subunit beta (Q0VPF7; physiological direction right-to-left; by sequence model)
- Aliivibrio fischeri (strain ATCC 700601 / ES114) (Vibrio fischeri): sucC, Succinate--CoA ligase [ADP-forming] subunit beta (Q5E6M6; physiological direction right-to-left; by sequence model)
- Aliivibrio fischeri (strain MJ11) (Vibrio fischeri): sucC, Succinate--CoA ligase [ADP-forming] subunit beta (B5FC28; physiological direction right-to-left; by sequence model)
- Aliivibrio salmonicida (strain LFI1238) (Vibrio salmonicida (strain LFI1238)): sucC, Succinate--CoA ligase [ADP-forming] subunit beta (B6EHV6; physiological direction right-to-left; by sequence model)
- Alkalilimnicola ehrlichii (strain ATCC BAA-1101 / DSM 17681 / MLHE-1): sucC, Succinate--CoA ligase [ADP-forming] subunit beta (Q0A5K0; physiological direction right-to-left; by sequence model)
- Alkaliphilus metalliredigens (strain QYMF): sucC, Succinate--CoA ligase [ADP-forming] subunit beta (A6TKJ3; physiological direction right-to-left; by sequence model)
- Alkaliphilus oremlandii (strain OhILAs) (Clostridium oremlandii (strain OhILAs)): sucC, Succinate--CoA ligase [ADP-forming] subunit beta (A8MM16; physiological direction right-to-left; by sequence model)
- Alteromonas mediterranea (strain DSM 17117 / CIP 110805 / LMG 28347 / Deep ecotype): sucC, Succinate--CoA ligase [ADP-forming] subunit beta (B4RYG2; physiological direction right-to-left; by sequence model)
- Anaeromyxobacter dehalogenans (strain 2CP-C): sucC, Succinate--CoA ligase [ADP-forming] subunit beta (Q2IIC1; physiological direction right-to-left; by sequence model)
- Anaeromyxobacter dehalogenans (strain ATCC BAA-258 / DSM 21875 / 2CP-1): sucC, Succinate--CoA ligase [ADP-forming] subunit beta (B8JAE0; physiological direction right-to-left; by sequence model)
- Anaeromyxobacter sp. (strain K): sucC, Succinate--CoA ligase [ADP-forming] subunit beta (B4UDP4; physiological direction right-to-left; by sequence model)
- Anaplasma marginale (strain St. Maries): sucC, Succinate--CoA ligase [ADP-forming] subunit beta (Q5PBI8; physiological direction right-to-left; by sequence model)
- Anaplasma phagocytophilum (strain HZ): sucC, Succinate--CoA ligase [ADP-forming] subunit beta (Q2GJ42; physiological direction right-to-left; by sequence model)
- Aquifex aeolicus (strain VF5): sucC, Succinate--CoA ligase [ADP-forming] subunit beta (O67546; physiological direction right-to-left; by sequence model); sucD, Succinate--CoA ligase [ADP-forming] subunit alpha (O67547; physiological direction right-to-left; by sequence model)
- Arabidopsis thaliana (Mouse-ear cress): At2g20420, Succinate--CoA ligase [ADP-forming] subunit beta, mitochondrial (O82662; by sequence model); At5g08300, Succinate--CoA ligase [ADP-forming] subunit alpha-1, mitochondrial (P68209; by sequence model); At5g23250, Succinate--CoA ligase [ADP-forming] subunit alpha-2, mitochondrial (Q8LAD2; by sequence model)
- Archaeoglobus fulgidus (strain ATCC 49558 / DSM 4304 / JCM 9628 / NBRC 100126 / VC-16): sucC2, Succinate--CoA ligase [ADP-forming] subunit beta 2 (O28097; physiological direction right-to-left; by sequence model); sucD2, Succinate--CoA ligase [ADP-forming] subunit alpha 2 (O28098; physiological direction right-to-left; by sequence model); sucC1, Succinate--CoA ligase [ADP-forming] subunit beta 1 (O28732; physiological direction right-to-left; by sequence model); sucD1, Succinate--CoA ligase [ADP-forming] subunit alpha 1 (O28733; physiological direction right-to-left; by sequence model)
- Aromatoleum aromaticum (strain DSM 19018 / LMG 30748 / EbN1) (Azoarcus sp. (strain EbN1)): sucC, Succinate--CoA ligase [ADP-forming] subunit beta (Q5P7A7; physiological direction right-to-left; by sequence model)
- Arthrobacter sp. (strain FB24): sucC, Succinate--CoA ligase [ADP-forming] subunit beta (A0JT43; physiological direction right-to-left; by sequence model)
- Azoarcus olearius: sucC, Succinate--CoA ligase [ADP-forming] subunit beta (A1KAU3; physiological direction right-to-left; by sequence model)
- Azotobacter vinelandii (strain DJ / ATCC BAA-1303): sucC, Succinate--CoA ligase [ADP-forming] subunit beta (C1DM53; physiological direction right-to-left; by sequence model)
- Bacillus anthracis: sucC, Succinate--CoA ligase [ADP-forming] subunit beta (Q81WK0; physiological direction right-to-left; by sequence model)
- Bacillus anthracis (strain A0248): sucC, Succinate--CoA ligase [ADP-forming] subunit beta (C3P5N7; physiological direction right-to-left; by sequence model)
- Bacillus anthracis (strain CDC 684 / NRRL 3495): sucC, Succinate--CoA ligase [ADP-forming] subunit beta (C3L791; physiological direction right-to-left; by sequence model)
- Bacillus cereus (strain 03BB102): sucC, Succinate--CoA ligase [ADP-forming] subunit beta (C1EP60; physiological direction right-to-left; by sequence model)
- Bacillus cereus (strain AH187): sucC, Succinate--CoA ligase [ADP-forming] subunit beta (B7HLG9; physiological direction right-to-left; by sequence model)
- Bacillus cereus (strain ATCC 10987 / NRS 248): sucC, Succinate--CoA ligase [ADP-forming] subunit beta (Q732N4; physiological direction right-to-left; by sequence model)
- Bacillus cereus (strain ATCC 14579 / DSM 31 / CCUG 7414 / JCM 2152 / NBRC 15305 / NCIMB 9373 / NCTC 2599 / NRRL B-3711): sucC, Succinate--CoA ligase [ADP-forming] subunit beta (Q819X0; physiological direction right-to-left; by sequence model)
- Bacillus cereus (strain B4264): sucC, Succinate--CoA ligase [ADP-forming] subunit beta (B7HDV9; physiological direction right-to-left; by sequence model)
- Bacillus cereus (strain G9842): sucC, Succinate--CoA ligase [ADP-forming] subunit beta (B7IUJ5; physiological direction right-to-left; by sequence model)
- Bacillus cereus (strain Q1): sucC, Succinate--CoA ligase [ADP-forming] subunit beta (B9IVC5; physiological direction right-to-left; by sequence model)
- Bacillus cereus (strain ZK / E33L): sucC, Succinate--CoA ligase [ADP-forming] subunit beta (Q636J0; physiological direction right-to-left; by sequence model)
- Bacillus cytotoxicus (strain DSM 22905 / CIP 110041 / 391-98 / NVH 391-98): sucC, Succinate--CoA ligase [ADP-forming] subunit beta (A7GRG6; physiological direction right-to-left; by sequence model)
- Bacillus licheniformis (strain ATCC 14580 / DSM 13 / JCM 2505 / CCUG 7422 / NBRC 12200 / NCIMB 9375 / NCTC 10341 / NRRL NRS-1264 / Gibson 46): sucC, Succinate--CoA ligase [ADP-forming] subunit beta (Q65JP0; physiological direction right-to-left; by sequence model)
- Bacillus mycoides (strain KBAB4) (Bacillus weihenstephanensis): sucC, Succinate--CoA ligase [ADP-forming] subunit beta (A9VT74; physiological direction right-to-left; by sequence model)
- Bacillus pumilus (strain SAFR-032): sucC, Succinate--CoA ligase [ADP-forming] subunit beta (A8FD73; physiological direction right-to-left; by sequence model)
- Bacillus subtilis (strain 168): sucD, Succinate--CoA ligase [ADP-forming] subunit alpha (P80865; physiological direction right-to-left; by sequence model); sucC, Succinate--CoA ligase [ADP-forming] subunit beta (P80886; physiological direction right-to-left; by sequence model)
- Bacillus thuringiensis (strain Al Hakam): sucC, Succinate--CoA ligase [ADP-forming] subunit beta (A0RHK9; physiological direction right-to-left; by sequence model)
- Bacillus thuringiensis subsp. konkukian (strain 97-27): sucC, Succinate--CoA ligase [ADP-forming] subunit beta (Q6HEX9; physiological direction right-to-left; by sequence model)
- Bacillus velezensis (strain DSM 23117 / BGSC 10A6 / LMG 26770 / FZB42) (Bacillus amyloliquefaciens subsp. plantarum): sucC, Succinate--CoA ligase [ADP-forming] subunit beta (A7Z4M9; physiological direction right-to-left; by sequence model)
- Bacteroides fragilis (strain ATCC 25285 / DSM 2151 / CCUG 4856 / JCM 11019 / LMG 10263 / NCTC 9343 / Onslow / VPI 2553 / EN-2): sucC, Succinate--CoA ligase [ADP-forming] subunit beta (Q5LCW4; physiological direction right-to-left; by sequence model)
- Bacteroides fragilis (strain YCH46): sucC, Succinate--CoA ligase [ADP-forming] subunit beta (Q64U25; physiological direction right-to-left; by sequence model)
- Bacteroides thetaiotaomicron (strain ATCC 29148 / DSM 2079 / JCM 5827 / CCUG 10774 / NCTC 10582 / VPI-5482 / E50): sucC, Succinate--CoA ligase [ADP-forming] subunit beta (Q8A9M7; physiological direction right-to-left; by sequence model)
- Bartonella bacilliformis (strain ATCC 35685 / KC583 / Herrer 020/F12,63): sucC, Succinate--CoA ligase [ADP-forming] subunit beta (A1UQV9; physiological direction right-to-left; by sequence model)
- Bartonella henselae (strain ATCC 49882 / DSM 28221 / CCUG 30454 / Houston 1) (Rochalimaea henselae): sucC, Succinate--CoA ligase [ADP-forming] subunit beta (Q6G1M1; physiological direction right-to-left; by sequence model)
- Bartonella quintana (strain Toulouse) (Rochalimaea quintana): sucC, Succinate--CoA ligase [ADP-forming] subunit beta (Q6FYD1; physiological direction right-to-left; by sequence model)
- Bartonella tribocorum (strain DSM 28219 / CCUG 45778 / CIP 105476 / IBS 506): sucC, Succinate--CoA ligase [ADP-forming] subunit beta (A9IZV3; physiological direction right-to-left; by sequence model)
- Baumannia cicadellinicola subsp. Homalodisca coagulata: sucC, Succinate--CoA ligase [ADP-forming] subunit beta (Q1LTZ4; physiological direction right-to-left; by sequence model)
- Bdellovibrio bacteriovorus (strain ATCC 15356 / DSM 50701 / NCIMB 9529 / HD100): sucC, Succinate--CoA ligase [ADP-forming] subunit beta (Q6MGW1; physiological direction right-to-left; by sequence model)
- Beutenbergia cavernae (strain ATCC BAA-8 / DSM 12333 / CCUG 43141 / JCM 11478 / NBRC 16432 / NCIMB 13614 / HKI 0122): sucC, Succinate--CoA ligase [ADP-forming] subunit beta (C5BZT2; physiological direction right-to-left; by sequence model)
- Bordetella avium (strain 197N): sucC, Succinate--CoA ligase [ADP-forming] subunit beta (Q2KYF7; physiological direction right-to-left; by sequence model)
- Bordetella bronchiseptica (strain ATCC BAA-588 / NCTC 13252 / RB50) (Alcaligenes bronchisepticus): sucC, Succinate--CoA ligase [ADP-forming] subunit beta (Q7WKM5; physiological direction right-to-left; by sequence model)
- Bordetella parapertussis (strain 12822 / ATCC BAA-587 / NCTC 13253): sucC, Succinate--CoA ligase [ADP-forming] subunit beta (Q7W789; physiological direction right-to-left; by sequence model)
- Bordetella pertussis (strain Tohama I / ATCC BAA-589 / NCTC 13251): sucC, Succinate--CoA ligase [ADP-forming] subunit beta (Q7VVU5; physiological direction right-to-left; by sequence model)
- Bordetella petrii (strain ATCC BAA-461 / DSM 12804 / CCUG 43448 / CIP 107267 / Se-1111R): sucC, Succinate--CoA ligase [ADP-forming] subunit beta (A9IKE3; physiological direction right-to-left; by sequence model)
- Bos taurus (Bovine): SUCLA2, Succinate--CoA ligase [ADP-forming] subunit beta, mitochondrial (Q148D5; by sequence model); SUCLG1, Succinate--CoA ligase [ADP/GDP-forming] subunit alpha, mitochondrial (Q58DR8; by sequence model)
- Bradyrhizobium diazoefficiens (strain JCM 10833 / BCRC 13528 / IAM 13628 / NBRC 14792 / USDA 110): sucC, Succinate--CoA ligase [ADP-forming] subunit beta (Q89X60; physiological direction right-to-left; by sequence model)
- Bradyrhizobium sp. (strain BTAi1 / ATCC BAA-1182): sucC, Succinate--CoA ligase [ADP-forming] subunit beta (A5E936; physiological direction right-to-left; by sequence model)
- Bradyrhizobium sp. (strain ORS 278): sucC, Succinate--CoA ligase [ADP-forming] subunit beta (A4YKC6; physiological direction right-to-left; by sequence model)
- Brevibacillus brevis (strain 47 / JCM 6285 / NBRC 100599): sucC, Succinate--CoA ligase [ADP-forming] subunit beta (C0ZFB3; physiological direction right-to-left; by sequence model)
- Brucella abortus (strain S19): sucC, Succinate--CoA ligase [ADP-forming] subunit beta (B2S880; physiological direction right-to-left; by sequence model)
- Brucella abortus biovar 1 (strain 9-941): sucC, Succinate--CoA ligase [ADP-forming] subunit beta (Q57AX2; physiological direction right-to-left; by sequence model)
- Brucella anthropi (strain ATCC 49188 / DSM 6882 / CCUG 24695 / JCM 21032 / LMG 3331 / NBRC 15819 / NCTC 12168 / Alc 37) (Ochrobactrum anthropi): sucC, Succinate--CoA ligase [ADP-forming] subunit beta (A6WXE8; physiological direction right-to-left; by sequence model)
- Brucella canis (strain ATCC 23365 / NCTC 10854 / RM-666): sucC, Succinate--CoA ligase [ADP-forming] subunit beta (A9M8R2; physiological direction right-to-left; by sequence model)
- Brucella melitensis biotype 1 (strain ATCC 23456 / CCUG 17765 / NCTC 10094 / 16M): sucC, Succinate--CoA ligase [ADP-forming] subunit beta (P66867; physiological direction right-to-left; by sequence model)
- Brucella melitensis biotype 2 (strain ATCC 23457): sucC, Succinate--CoA ligase [ADP-forming] subunit beta (C0RFH1; physiological direction right-to-left; by sequence model)
- Brucella ovis (strain ATCC 25840 / 63/290 / NCTC 10512): sucC, Succinate--CoA ligase [ADP-forming] subunit beta (A5VSQ3; physiological direction right-to-left; by sequence model)
- Brucella suis (strain ATCC 23445 / NCTC 10510): sucC, Succinate--CoA ligase [ADP-forming] subunit beta (B0CIT0; physiological direction right-to-left; by sequence model)
- Brucella suis biovar 1 (strain 1330): sucC, Succinate--CoA ligase [ADP-forming] subunit beta (P66868; physiological direction right-to-left; by sequence model)
- Burkholderia ambifaria (strain ATCC BAA-244 / DSM 16087 / CCUG 44356 / LMG 19182 / AMMD) (Burkholderia cepacia (strain AMMD)): sucC, Succinate--CoA ligase [ADP-forming] subunit beta (Q0BC71; physiological direction right-to-left; by sequence model)
- Burkholderia ambifaria (strain MC40-6): sucC, Succinate--CoA ligase [ADP-forming] subunit beta (B1YVY6; physiological direction right-to-left; by sequence model)
- Burkholderia cenocepacia (strain ATCC BAA-245 / DSM 16553 / LMG 16656 / NCTC 13227 / J2315 / CF5610) (Burkholderia cepacia (strain J2315)): sucC, Succinate--CoA ligase [ADP-forming] subunit beta (B4EBY6; physiological direction right-to-left; by sequence model)
- Burkholderia cenocepacia (strain HI2424): sucC, Succinate--CoA ligase [ADP-forming] subunit beta (A0KA72; physiological direction right-to-left; by sequence model)
- Burkholderia lata (strain ATCC 17760 / DSM 23089 / LMG 22485 / NCIMB 9086 / R18194 / 383): sucC, Succinate--CoA ligase [ADP-forming] subunit beta (Q39D96; physiological direction right-to-left; by sequence model)
- Burkholderia mallei (strain ATCC 23344): sucC, Succinate--CoA ligase [ADP-forming] subunit beta (Q62MG7; physiological direction right-to-left; by sequence model)
- Burkholderia mallei (strain NCTC 10229): sucC, Succinate--CoA ligase [ADP-forming] subunit beta (A2S8U3; physiological direction right-to-left; by sequence model)
- Burkholderia mallei (strain NCTC 10247): sucC, Succinate--CoA ligase [ADP-forming] subunit beta (A3MH60; physiological direction right-to-left; by sequence model)
- Burkholderia mallei (strain SAVP1): sucC, Succinate--CoA ligase [ADP-forming] subunit beta (A1V6W8; physiological direction right-to-left; by sequence model)
- Burkholderia multivorans (strain ATCC 17616 / 249): sucC, Succinate--CoA ligase [ADP-forming] subunit beta (A9AFT3; physiological direction right-to-left; by sequence model)
- Burkholderia orbicola (strain AU 1054): sucC, Succinate--CoA ligase [ADP-forming] subunit beta (Q1BTW6; physiological direction right-to-left; by sequence model)
- Burkholderia orbicola (strain MC0-3): sucC, Succinate--CoA ligase [ADP-forming] subunit beta (B1JY14; physiological direction right-to-left; by sequence model)
- Burkholderia pseudomallei (strain 1106a): sucC, Succinate--CoA ligase [ADP-forming] subunit beta (A3NRX7; physiological direction right-to-left; by sequence model)
- Burkholderia pseudomallei (strain 1710b): sucC, Succinate--CoA ligase [ADP-forming] subunit beta (Q3JVL5; physiological direction right-to-left; by sequence model)
- Burkholderia pseudomallei (strain 668): sucC, Succinate--CoA ligase [ADP-forming] subunit beta (A3N693; physiological direction right-to-left; by sequence model)
- Burkholderia pseudomallei (strain K96243): sucC, Succinate--CoA ligase [ADP-forming] subunit beta (Q63WW2; physiological direction right-to-left; by sequence model)
- Burkholderia thailandensis (strain ATCC 700388 / DSM 13276 / CCUG 48851 / CIP 106301 / E264): sucC, Succinate--CoA ligase [ADP-forming] subunit beta (Q2T0U7; physiological direction right-to-left; by sequence model)
- Burkholderia vietnamiensis (strain G4 / LMG 22486) (Burkholderia cepacia (strain R1808)): sucC, Succinate--CoA ligase [ADP-forming] subunit beta (A4JHJ8; physiological direction right-to-left; by sequence model)
- Caenorhabditis elegans: suca-1, Succinate--CoA ligase [ADP-forming] subunit beta, mitochondrial (P53588; by sequence model); sucl-1, Succinate--CoA ligase [ADP/GDP-forming] subunit alpha, mitochondrial (P53596; by sequence model)
- Campylobacter curvus (strain 525.92): sucC, Succinate--CoA ligase [ADP-forming] subunit beta (A7GYI5; physiological direction right-to-left; by sequence model)
- Campylobacter fetus subsp. fetus (strain 82-40): sucC, Succinate--CoA ligase [ADP-forming] subunit beta (A0RPE8; physiological direction right-to-left; by sequence model)
- Campylobacter hominis (strain ATCC BAA-381 / DSM 21671 / CCUG 45161 / LMG 19568 / NCTC 13146 / CH001A): sucC, Succinate--CoA ligase [ADP-forming] subunit beta (A7I2F2; physiological direction right-to-left; by sequence model)
- Campylobacter jejuni (strain RM1221): sucC, Succinate--CoA ligase [ADP-forming] subunit beta (Q5HVN3; physiological direction right-to-left; by sequence model)
- Campylobacter jejuni subsp. doylei (strain ATCC BAA-1458 / RM4099 / 269.97): sucC, Succinate--CoA ligase [ADP-forming] subunit beta (A7H4K9; physiological direction right-to-left; by sequence model)
- Campylobacter jejuni subsp. jejuni serotype O:2 (strain ATCC 700819 / NCTC 11168): sucC, Succinate--CoA ligase [ADP-forming] subunit beta (Q9PHY1; physiological direction right-to-left; by sequence model)
- Campylobacter jejuni subsp. jejuni serotype O:23/36 (strain 81-176): sucC, Succinate--CoA ligase [ADP-forming] subunit beta (A1VYP2; physiological direction right-to-left; by sequence model)
- Campylobacter jejuni subsp. jejuni serotype O:6 (strain 81116 / NCTC 11828): sucC, Succinate--CoA ligase [ADP-forming] subunit beta (A8FKV6; physiological direction right-to-left; by sequence model)
- Canis lupus familiaris (Dog) (Canis familiaris): SUCLA2, Succinate--CoA ligase [ADP-forming] subunit beta, mitochondrial (P99507; by similarity)
- Caulobacter sp. (strain K31): sucC, Succinate--CoA ligase [ADP-forming] subunit beta (B0T3D1; physiological direction right-to-left; by sequence model)
- Caulobacter vibrioides (strain ATCC 19089 / CIP 103742 / CB 15) (Caulobacter crescentus): sucC, Succinate--CoA ligase [ADP-forming] subunit beta (Q9AB94; physiological direction right-to-left; by sequence model)
- Caulobacter vibrioides (strain NA1000 / CB15N) (Caulobacter crescentus): sucC, Succinate--CoA ligase [ADP-forming] subunit beta (B8GYZ1; physiological direction right-to-left; by sequence model)
- Cereibacter sphaeroides (strain ATCC 17023 / DSM 158 / JCM 6121 / CCUG 31486 / LMG 2827 / NBRC 12203 / NCIMB 8253 / ATH 2.4.1.) (Rhodobacter sphaeroides): sucC, Succinate--CoA ligase [ADP-forming] subunit beta (Q3IZ84; physiological direction right-to-left; by sequence model)
- Cereibacter sphaeroides (strain ATCC 17025 / ATH 2.4.3) (Rhodobacter sphaeroides): sucC, Succinate--CoA ligase [ADP-forming] subunit beta (A4WNM6; physiological direction right-to-left; by sequence model)
- Cereibacter sphaeroides (strain ATCC 17029 / ATH 2.4.9) (Rhodobacter sphaeroides): sucC, Succinate--CoA ligase [ADP-forming] subunit beta (A3PN13; physiological direction right-to-left; by sequence model)
- Cereibacter sphaeroides (strain KD131 / KCTC 12085) (Rhodobacter sphaeroides): sucC, Succinate--CoA ligase [ADP-forming] subunit beta (B9KNB3; physiological direction right-to-left; by sequence model)
- Chelativorans sp. (strain BNC1): sucC, Succinate--CoA ligase [ADP-forming] subunit beta (Q11CV8; physiological direction right-to-left; by sequence model)
- Chlamydia abortus (strain DSM 27085 / S26/3) (Chlamydophila abortus): sucC, Succinate--CoA ligase [ADP-forming] subunit beta (Q5L593; physiological direction right-to-left; by sequence model)
- Chlamydia caviae (strain ATCC VR-813 / DSM 19441 / 03DC25 / GPIC) (Chlamydophila caviae): sucC, Succinate--CoA ligase [ADP-forming] subunit beta (Q822A1; physiological direction right-to-left; by sequence model)
- Chlamydia felis (strain Fe/C-56) (Chlamydophila felis): sucC, Succinate--CoA ligase [ADP-forming] subunit beta (Q255N7; physiological direction right-to-left; by sequence model)
- Chlamydia muridarum (strain MoPn / Nigg): sucC, Succinate--CoA ligase [ADP-forming] subunit beta (Q9PL99; physiological direction right-to-left; by sequence model)
- Chlamydia pneumoniae (Chlamydophila pneumoniae): sucC, Succinate--CoA ligase [ADP-forming] subunit beta (Q9Z6T6; physiological direction right-to-left; by sequence model)
- Chlamydia trachomatis serovar A (strain ATCC VR-571B / DSM 19440 / HAR-13): sucC, Succinate--CoA ligase [ADP-forming] subunit beta (Q3KKL8; physiological direction right-to-left; by sequence model)
- Chlamydia trachomatis serovar D (strain ATCC VR-885 / DSM 19411 / UW-3/Cx): sucC, Succinate--CoA ligase [ADP-forming] subunit beta (O84828; physiological direction right-to-left; by sequence model)
- Chlamydia trachomatis serovar L2 (strain ATCC VR-902B / DSM 19102 / 434/Bu): sucC, Succinate--CoA ligase [ADP-forming] subunit beta (B0B950; physiological direction right-to-left; by sequence model)
- Chlamydia trachomatis serovar L2b (strain UCH-1/proctitis): sucC, Succinate--CoA ligase [ADP-forming] subunit beta (B0BAS9; physiological direction right-to-left; by sequence model)
- Chlorobaculum parvum (strain DSM 263 / NCIMB 8327) (Chlorobium vibrioforme subsp. thiosulfatophilum): sucC, Succinate--CoA ligase [ADP-forming] subunit beta (B3QPP2; physiological direction right-to-left; by sequence model)
- Chlorobaculum tepidum (strain ATCC 49652 / DSM 12025 / NBRC 103806 / TLS) (Chlorobium tepidum): sucC, Succinate--CoA ligase [ADP-forming] subunit beta (Q8KFE7; physiological direction right-to-left; by sequence model)
- Chlorobium chlorochromatii (strain CaD3): sucC, Succinate--CoA ligase [ADP-forming] subunit beta (Q3ATR4; physiological direction right-to-left; by sequence model)
- Chlorobium limicola (strain DSM 245 / NBRC 103803 / 6330): sucC, Succinate--CoA ligase [ADP-forming] subunit beta (B3EFL3; physiological direction right-to-left; by sequence model)
- Chlorobium luteolum (strain DSM 273 / BCRC 81028 / 2530) (Pelodictyon luteolum): sucC, Succinate--CoA ligase [ADP-forming] subunit beta (Q3B5J6; physiological direction right-to-left; by sequence model)
- Chlorobium phaeobacteroides (strain BS1): sucC, Succinate--CoA ligase [ADP-forming] subunit beta (B3EN95; physiological direction right-to-left; by sequence model)
- Chlorobium phaeobacteroides (strain DSM 266 / SMG 266 / 2430): sucC, Succinate--CoA ligase [ADP-forming] subunit beta (A1BE51; physiological direction right-to-left; by sequence model)
- Chlorobium phaeovibrioides (strain DSM 265 / 1930) (Prosthecochloris vibrioformis (strain DSM 265)): sucC, Succinate--CoA ligase [ADP-forming] subunit beta (A4SDL6; physiological direction right-to-left; by sequence model)
- Chloroflexus aggregans (strain MD-66 / DSM 9485): sucC, Succinate--CoA ligase [ADP-forming] subunit beta (B8GCC9; physiological direction right-to-left; by sequence model)
- Chloroflexus aurantiacus (strain ATCC 29364 / DSM 637 / Y-400-fl): sucC, Succinate--CoA ligase [ADP-forming] subunit beta (B9LB77; physiological direction right-to-left; by sequence model)
- Chloroflexus aurantiacus (strain ATCC 29366 / DSM 635 / J-10-fl): sucC, Succinate--CoA ligase [ADP-forming] subunit beta (A9WJ74; physiological direction right-to-left; by sequence model)
- Chloroherpeton thalassium (strain ATCC 35110 / GB-78): sucC, Succinate--CoA ligase [ADP-forming] subunit beta (B3QWF8; physiological direction right-to-left; by sequence model)
- Christiangramia forsetii (strain DSM 17595 / CGMCC 1.15422 / KT0803) (Gramella forsetii): sucC, Succinate--CoA ligase [ADP-forming] subunit beta (A0LZD4; physiological direction right-to-left; by sequence model)
- Chromobacterium violaceum (strain ATCC 12472 / DSM 30191 / JCM 1249 / CCUG 213 / NBRC 12614 / NCIMB 9131 / NCTC 9757 / MK): sucC, Succinate--CoA ligase [ADP-forming] subunit beta (Q7NZ47; physiological direction right-to-left; by sequence model)
- Clavibacter michiganensis subsp. michiganensis (strain NCPPB 382): sucC, Succinate--CoA ligase [ADP-forming] subunit beta (A5CU44; physiological direction right-to-left; by sequence model)
- Colwellia psychrerythraea (strain 34H / ATCC BAA-681) (Vibrio psychroerythus): sucC, Succinate--CoA ligase [ADP-forming] subunit beta (Q482S1; physiological direction right-to-left; by sequence model)
- Corynebacterium glutamicum (strain ATCC 13032 / DSM 20300 / JCM 1318 / BCRC 11384 / CCUG 27702 / LMG 3730 / NBRC 12168 / NCIMB 10025 / NRRL B-2784 / 534): sucC, Succinate--CoA ligase [ADP-forming] subunit beta (Q8NMK7; physiological direction right-to-left; by sequence model)
- Coxiella burnetii (strain CbuG_Q212) (Coxiella burnetii (strain Q212)): sucC, Succinate--CoA ligase [ADP-forming] subunit beta (B6IZ97; physiological direction right-to-left; by sequence model)
- Coxiella burnetii (strain CbuK_Q154) (Coxiella burnetii (strain Q154)): sucC, Succinate--CoA ligase [ADP-forming] subunit beta (B6J8N7; physiological direction right-to-left; by sequence model)
- Coxiella burnetii (strain Dugway 5J108-111): sucC, Succinate--CoA ligase [ADP-forming] subunit beta (A9KBQ4; physiological direction right-to-left; by sequence model)
- Coxiella burnetii (strain RSA 331 / Henzerling II): sucC, Succinate--CoA ligase [ADP-forming] subunit beta (A9N8R8; physiological direction right-to-left; by sequence model)
- Coxiella burnetii (strain RSA 493 / Nine Mile phase I): sucD, Succinate--CoA ligase [ADP-forming] subunit alpha (P53591; physiological direction right-to-left; by sequence model); sucC, Succinate--CoA ligase [ADP-forming] subunit beta (P53592; physiological direction right-to-left; by sequence model)
- Cronobacter sakazakii (strain ATCC BAA-894) (Enterobacter sakazakii): sucC, Succinate--CoA ligase [ADP-forming] subunit beta (A7MQX5; physiological direction right-to-left; by sequence model)
- Cupriavidus necator (strain ATCC 17699 / DSM 428 / KCTC 22496 / NCIMB 10442 / H16 / Stanier 337) (Ralstonia eutropha): sucC, Succinate--CoA ligase [ADP-forming] subunit beta (Q0KE75; physiological direction right-to-left; by sequence model)
- Cupriavidus pinatubonensis (strain JMP 134 / LMG 1197) (Cupriavidus necator (strain JMP 134)): sucC, Succinate--CoA ligase [ADP-forming] subunit beta (Q475M1; physiological direction right-to-left; by sequence model)
- Cupriavidus taiwanensis (strain DSM 17343 / BCRC 17206 / CCUG 44338 / CIP 107171 / LMG 19424 / R1) (Ralstonia taiwanensis (strain LMG 19424)): sucC, Succinate--CoA ligase [ADP-forming] subunit beta (B2AHC1; physiological direction right-to-left; by sequence model)
